Organism: Caenorhabditis briggsae

Sub-pathway: FAD from FMN
Step 1 of 1: Bifunctional FAD diphosphatase/FAD synthase, gene flad-1, UniProt Q626I0, EC 3.6.1.18, 3.6.1.22, 2.7.7.2
  FMN + ATP + H(+) => FAD + diphosphate [RHEA:17237]
  FAD + H2O => FMN + AMP + 2 H(+) [RHEA:13889]
  NADH + H2O => reduced beta-nicotinamide D-ribonucleotide + AMP + 2 H(+) [RHEA:48868]
  Cofactors: Mg(2+), Co(2+), K(+)
  Location: Cytoplasm, cytosol. Mitochondrion matrix. Nucleus

Pathway: FAD biosynthesis (cofactor biosynthesis) in Caenorhabditis briggsae.
